MNXR129820: beta-lactamase

Reaction: N-(2-Furyl)acryloylpenicillin + H2O = Substituted beta-amino acid
Not balanced or not checked.
EC numbers: 3.5.2.6 (beta-lactamase)

The same reaction in each source database:
- SABIO-RK 10547: H2O + N-(2-Furyl)acryloylpenicillin = Substituted beta-amino acid
